Complex: GRB7-PTK2 complex
Species: Homo sapiens
Database: CORUM
Description: Focal adhesion kinase (FAK/Ptk2) is a cytoplasmic ce that has been shown to play a critical role in integrin-mediated signal transduction. Grb7 is a member of signaling proteins that have been shown to interact with a variety of other proteins, including tyrosine kinase receptors and protooncogenes. These interactions are believed to play a role in the regulation of mitogenic signaling pathways. It is shown that the SH2 domain of Grb7 can directly interact with FAK through Tyr-397, a major autophosphorylation site in vitro and in vivo. This interaction is cell adhesion-dependent, suggesting that the FAK-Grb7 complex is involved in integrin signaling. Overexpression of Grb7 enhanced cell migration toward fibronectin, whereas overexpression of its SH2 domain alone inhibited cell migration (PMID: 10446223).
Synonyms: GRB7-FAK complex
Functions: cell migration; signaling; growth factor receptor binding
Drugs: Lorlatinib, a tyrosine kinase inhibitor and ROS1 inhibitor, impacts focal adhesion signaling (PMID: 37848034).
Cell line: plasma fibronectin; transfected CHO cells
Purification: coimmunoprecipitation; far western blotting; pull down
Reference: PMID 10446223

Subunits (2):
- PTK2 (protein tyrosine kinase 2): Focal adhesion kinase 1
- GRB7 (growth factor receptor bound protein 7): Growth factor receptor-bound protein 7
